34-Dihydroxy-5-Polyprenylbenzoates (cpd22088) in ModelSEED biochemistry

formula C12H12O4R, charge -1; SMILES *C/C(C)=C/Cc1cc(C(=O)[O-])cc(O)c1O

Synonyms: a 3,4-dihydroxy-5-all-trans-polyprenylbenzoate

MetaCyc 34-Dihydroxy-5-Polyprenylbenzoates

Formed in:
- NADPH + O2 + H+ + 4-Hydroxy-3-polyprenylbenzoates <=> H2O + NADP + 34-Dihydroxy-5-Polyprenylbenzoates (rxn58920)
Consumed in:
- S-Adenosyl-L-methionine + 34-Dihydroxy-5-Polyprenylbenzoates <=> S-Adenosyl-homocysteine + H+ + 3-Methoxy-4-Hydroxy-5-Polyprenylbenzoate (rxn22113, EC 2.1.1.114)